One subsystem of OptFlux repository model AraGEM, a genome-scale metabolic model of Arabidopsis thaliana: 1 reaction.

reaction | equation | compartment | EC | gene rule | PMID
Bc21 | L-Histidyl-tRNA(His)_c [cytosol] => L-Histidine_biomass [biomass] + tRNA(His)_c [cytosol] | several | - | - | -

Subsystem: Histidine drain